Gmppb (MGI:MGI:2660880)
Organism: Mus musculus
Type: Gene Ontology causal activity model

Annotated activities:
- Gmppb has mannose-1-phosphate guanylyltransferase (GTP) activity [sequence orthology: GO_REF:0000008]
Other statements:
- Gmppb (located in mitochondrion) [high throughput direct assay: PMID 18614015]